ZDB-PUB-171019-22 vasculature development
GO-CAM causal activity model. Organism: Danio rerio.
Gene products: vegfaa

Steps, upstream to downstream:
1. activity of vegfaa [mutant phenotype: PMID 29037991]
   is causally upstream of or within step 2 (sprouting angiogenesis) [mutant phenotype: PMID 29037991]
2. sprouting angiogenesis
   occurs in: intersegmental vessel [PMID 29037991]
3. activity of vegfaa [mutant phenotype: PMID 29037991]
   is causally upstream of or within step 4 (dorsal aorta development) [mutant phenotype: PMID 29037991]
4. dorsal aorta development
   occurs in: dorsal aorta [PMID 29037991]
5. activity of vegfaa [mutant phenotype: PMID 29037991]
   is causally upstream of or within step 6 (central nervous system vasculogenesis) [mutant phenotype: PMID 29037991]
6. central nervous system vasculogenesis
   occurs in: midbrain [PMID 29037991]
7. activity of vegfaa [mutant phenotype: PMID 29037991]
   is causally upstream of or within step 8 (sprouting angiogenesis) [mutant phenotype: PMID 29037991]
8. sprouting angiogenesis
   occurs in: cerebellar central artery [PMID 29037991]
9. activity of vegfaa [mutant phenotype: PMID 29037991]
   is causally upstream of or within step 10 (venous blood vessel development) [mutant phenotype: PMID 29037991]
10. venous blood vessel development
   occurs in: posterior cardinal vein [PMID 29037991]
11. activity of vegfaa [mutant phenotype: PMID 29037991]
   is causally upstream of or within step 12 (sprouting angiogenesis) [mutant phenotype: PMID 29037991]
12. sprouting angiogenesis
   occurs in: dorsal longitudinal anastomotic vessel [PMID 29037991]
Other statements:
- cerebellar central artery
- dorsal longitudinal anastomotic vessel
- intersegmental vessel
- molecular_function
- sprouting angiogenesis
- vegfaa